Relations of Homo sapiens ORC2 in PhosphoSitePlus, through Pathway Commons

ORC2 has its phosphorylation controlled by CDK2 [PMID 11931757, 18669648, 19276368, 19413330, 19664995, 20068231 and 20 more]; PLK1 [PMID 21947279, 23188630].
ORC2 has its state changed by CDK2 [PMID 11931757, 18669648, 19276368, 19413330, 19664995, 20068231 and 20 more].